(4Z,7E,10Z,13Z,15Z,17R,19Z)-17-hydroxydocosa 4,7,10,13,15,19-hexaenoate (cpd31429) in ModelSEED biochemistry

formula C22H31O3, charge -1, mass 343.485; SMILES CC/C=C\C[C@@H](O)/C=C/C=C\C/C=C\C/C=C\C/C=C\CCC(=O)[O-]; InChIKey SWTYBBUBEPPYCX-NGHKTGSUSA-M

Synonyms: (17R)-hydroxydocosahexaenoate; (4Z,7Z,10Z,13Z,15E,17R,19Z)-17-hydroxydocosa-4,7,10,13,15,19-hexaenoate; (4Z,7Z,10Z,13Z,15E,17R,19Z)-17-hydroxydocosahexaenoate; 17(R)-HDHA; 17(R)-HDoHE; 17R-HDHA(1-); 17R-hydroxy-(4Z,7Z,10Z,13Z,15E,19Z)-docosahexaenoate; 17R-hydroxy-4Z,7Z,10Z,13Z,15E,19Z-docosahexaenoate

MetaCyc CPD-17452; ChEBI 90814

Formed in:
- NADPH + H+ + (4Z,7E,10Z,13Z,15Z,17R,19Z)-17-hydroperoxydocosa 4,7,10,13,15,19-hexaenoate => H2O + NADP + (4Z,7E,10Z,13Z,15Z,17R,19Z)-17-hydroxydocosa 4,7,10,13,15,19-hexaenoate (rxn42707)
- O2 + 2 H+ + Docosahexaenoic acid + Donor-H2 <=> H2O + Sulfur-Acceptors + (4Z,7E,10Z,13Z,15Z,17R,19Z)-17-hydroxydocosa 4,7,10,13,15,19-hexaenoate (rxn52695)
- O2 + Docosahexaenoic acid + Donor-H2 <=> H2O + Acceptor + (4Z,7E,10Z,13Z,15Z,17R,19Z)-17-hydroxydocosa 4,7,10,13,15,19-hexaenoate (rxn60364)
Consumed in:
- O2 + (4Z,7E,10Z,13Z,15Z,17R,19Z)-17-hydroxydocosa 4,7,10,13,15,19-hexaenoate => (4S,5E,7Z,10Z,13Z,15E,17R,19Z)-4-hydroperoxy17-hydroxydocosa-5,7,10,13,15,19-hexaenoate (rxn41901)
- O2 + (4Z,7E,10Z,13Z,15Z,17R,19Z)-17-hydroxydocosa 4,7,10,13,15,19-hexaenoate => (4Z,7S,8E,10Z,13Z,15E,17R,19Z)-7-hydroperoxy17-hydroxydocosa-4,8,10,13,15,19-hexaenoate (rxn42667)